Reaction: Vinyl laurate + H2O = dodecanoate + PVA
Not balanced or not checked.
Compounds:
- Vinyl laurate (MNXM169414; sabiorkM:28992), C14H26O2, charge 0, SMILES C=COC(=O)CCCCCCCCCCC
- H2O (WATER; mnx:WATER), H2O, charge 0, SMILES [H]O[H]
- dodecanoate (MNXM402; chebi:18262), C12H23O2, charge -1, SMILES CCCCCCCCCCCC(=O)[O-]
- PVA (MNXM734301; seedM:cpd11793)

The same reaction in each source database:
- SABIO-RK: H2O + Vinyl laurate = Dodecanoate + Polyvinyl alcohol

Names: carboxylesterase
EC numbers: 3.1.1.1 (carboxylesterase)
Source identifiers: SABIO-RK 13574
MetaNetX MNXR132145
